NECAB3: innate immunity interactions
Curated in InnateDB. Organism: Homo sapiens.

- IKBKG interacts with NECAB3 (physical association). protein array, PMID 20098747